Reaction catalysed:
- (2R,3S)-2,3-dimethylmalate = dimethylmaleate + H2O
Rhea reactions: (2R,3S)-2,3-dimethylmalate = dimethylmaleate + H2O (RHEA:20253)
Cofactors recorded on its proteins: [4Fe-4S] cluster (1)
Pathways recorded on its proteins:
- Cofactor degradation; nicotinate degradation; propanoate and pyruvate from 6-hydroxynicotinate (2)

Swiss-Prot proteins (2 in 1 organisms):
- Eubacterium barkeri (Clostridium barkeri): dmdA (Q0QLE2), DmdB (Q0QLE1)

This is EC 4.2.1.85, dimethylmaleate hydratase.
Class: Lyases (EC 4.-.-.-) > Carbon-oxygen lyases (EC 4.2.-.-) > Hydro-lyases (EC 4.2.1.-)
Comments:
- Inhibited by oxygen.
- Forms part of the nicotinate-fermentation catabolism pathway in Eubacterium barkeri.
- Other enzymes involved in this pathway are EC 1.17.5.1, EC 1.3.7.1, EC 3.5.2.18, EC 1.1.1.291, EC 5.4.99.4, EC 5.3.3.6 and EC 4.1.3.32.
